Organism: Bos taurus
Type: enzyme
EC: 1.1.1.270, 1.1.1.62
General function: Involved in binding
Specific function: Catalyzes the conversion of the 17-keto group of estrone, 4- and 5-androstenes and 5-alpha-androstanes into their 17-beta-hydroxyl metabolites and the conversion of the 3-keto group of 3-, 3,17- and 3,20- diketosteroids into their 3-hydroxyl metabolites. Exhibits reductive 3-beta-hydroxysteroid dehydrogenase activity toward 5-beta-androstanes, 5-beta-pregnanes, 4-pregnenes and bile acids. May also reduce endogenous and exogenous alpha-dicarbonyl compounds and xenobiotic alicyclic ketones.

## Associated metabolites
NADP

## Pathways
Estrogen biosynthesis; Steroid Biosynthesis (SMP0087233)

Protein: Dehydrogenase/reductase SDR family member 11 (gene DHRS11, UniProt Q3ZBV9, BMDBP01285)